A KEGG ortholog group

Reactions catalysed
- 7-Methylguanosine 5'-triphospho-5'-oligonucleotide + H2O <=> 7-Methylguanosine 5'-phosphate + Oligonucleotide 5'-diphosphate (R04368)

Pathways
- RNA degradation (map03018)

Diseases
- Al-Raqad syndrome (H01878)

Functional classification
- KEGG Orthology (KO) > Brite Hierarchies > Protein families: genetic information processing > Messenger RNA biogenesis
- Enzymes > 3. Hydrolases > 3.6  Acting on acid anhydrides > 3.6.1  In phosphorus-containing anhydrides > 3.6.1.59  5'-(N7-methyl 5'-triphosphoguanosine)-[mRNA] diphosphatase
- Messenger RNA biogenesis > Eukaryotic type > mRNA degradation factors > 5'-3' decay > Other 5'-3' decay factors
- Messenger RNA biogenesis > Eukaryotic type > mRNA degradation factors > 3'-5' decay > Other 3'-5' decay factors

This ortholog is m7GpppX diphosphatase.
KEGG ortholog K12584
Symbol: DCPS, DCS
EC: 3.6.1.59

Genes in model organisms
- Homo sapiens (human): DCPS
- Mus musculus (house mouse): Dcps
- Drosophila melanogaster (fruit fly): Dcps
- Caenorhabditis elegans (nematode): dcs-1
- Saccharomyces cerevisiae (budding yeast): DCS1
- Rattus norvegicus (rat): Dcps
- Danio rerio (zebrafish): dcps
- Schizosaccharomyces pombe (fission yeast): nhm1

References
- Liu SW et al. Functional analysis of mRNA scavenger decapping enzymes. RNA 10:1412-22 (2004) doi:10.1261/rna.7660804
